STAG1 (Homo sapiens): relations recorded in Comparative Toxicogenomics Database
Pathway Commons computed the links between genes from records about chemicals. Many just mean that two genes share a chemical or a treatment in the cited papers.

STAG1 is affected by (-)-epigallocatechin 3-gallate [PMID 22079256]; 17beta-estradiol [PMID 36581016]; 2,4-dibromophenyl 2,4,6-tribromophenyl ether [PMID 31675489]; 3,3',5,5'-tetrabromobisphenol A [PMID 31675489]; 5-aza-2'-deoxycytidine [PMID 23300844]; CGP 52608 [PMID 28238834]; FR900359 [PMID 37730182]; Lactic Acid [PMID 30851411]; Vincristine [PMID 23649840]; afimoxifene [PMID 16849584]; aflatoxin B1 [PMID 20106945, 21632981, 30157460]; aristolochic acid A [PMID 33212167]; benzo[a]pyrene [PMID 20064835, 20106945, 21632981, 22316170, 27901495]; benzo[a]pyrene diol epoxide I [PMID 19150397]; bisphenol A [PMID 31601247, 31675489]; cadmium atom [PMID 35301059]; caffeine [PMID 35688186]; cisplatin [PMID 23300844, 27392435]; cobalt dichloride [PMID 19320972]; coumestrol [PMID 19167446]; cyclosporin A [PMID 20106945, 27989131]; decabromodiphenyl ether [PMID 31675489]; diazinon [PMID 22964155]; dicrotophos [PMID 28302478]; entinostat [PMID 27188386].
STAG1 is affected by fulvestrant [PMID 31601247]; gallic acid [PMID 34408198]; hydralazine [PMID 17183730]; hydrogen peroxide [PMID 20044591]; ivermectin [PMID 32959892]; oxybenzone [PMID 36581016]; paracetamol [PMID 22230336, 33387578]; potassium chromate [PMID 22079256]; quercetin [PMID 21632981]; tert-butyl hydroperoxide [PMID 15336504]; thimerosal [PMID 27188386]; trichostatin A [PMID 24935251, 28542535]; valproic acid [PMID 17183730, 20546886, 21427059, 23179753, 25979313, 27188386 and 1 more]; vorinostat [PMID 22083351].
STAG1 is in a complex with RORA.